# glmS regulon

Organism: Chloroflexus aggregans DSM 9485
Source: RegPrecise 3
Regulator type: RNA regulatory element
Size: 1 genes in 1 operons
Method: comparative genomics reconstruction; positions are relative to the first gene's start codon

Regulated operons:
- glmS. Element: ACTAATAAGTCTAGC... at -356 (score 17.8). Genes: glmS (Cagg_3243): Glucosamine--fructose-6-phosphate aminotransferase [isomerizing] (EC 2.6.1.16).

Biological process: Amino sugar metabolism
Effector: Glucosamine-6-phosphate
Regulator family: RF00234
Regulog: glmS - Chloroflexia
